# Uncharacterized protein C5orf4 (gene C5orf4, UniProt Q96IV6, HMDBP11740)

Organism: Homo sapiens

## Reactions
4,4-Dimethyl-5a-cholesta-8,24-dien-3-b-ol + NADPH+Hydrogen Ion + Oxygen = 4a-Carboxy-4b-methyl-5a-cholesta-8,24-dien-3b-ol + NADP+Water (experimental data; R07509)
reaction R10057 (experimental data)
reaction R10058 (experimental data)

## Pathways
Steroid biosynthesis (map00100)

## Associated metabolites
4,4-Dimethyl-5a-cholesta-8,24-dien-3-b-ol; NADPH; Hydrogen Ion; Oxygen; 4a-Carboxy-4b-methyl-5a-cholesta-8,24-dien-3b-ol; NADP; Water; NADH; 3-beta-Hydroxy-4-beta-methyl-5-alpha-cholest-7-ene-4-alpha-carboxylate; NAD

## Gene Ontology
Biological process: fatty acid biosynthetic process
Cellular component: integral to membrane
Molecular function: oxidoreductase activity; iron ion binding